An enzyme class
Reactions measured:
- H2O + Guanosine 3',5'-bis(diphosphate) <-> Diphosphate + GDP
- H2O + Guanosine 3'-diphosphate 5'-triphosphate <-> Diphosphate + GTP

EC 3.1.7.2, guanosine-3',5'-bis(diphosphate) 3'-diphosphatase (SABIO-RK enzyme)
Other names: guanosine-3',5'-bis(diphosphate) 3'-diphosphohydrolase; guanosine-3',5'-bis(diphosphate) 3'-pyrophosphatase; PpGpp-3'-pyrophosphohydrolase; PpGpp phosphohydrolase
Class: Hydrolases > Acting on ester bonds > Diphosphoric monoester hydrolases